Organism: Homo sapiens
Source: DisGeNet, disease

Members (5):
ARFGEF2, ERMARD, FLNA, NEDD4L, TMTC3

Category: Periventricular Nodular Heterotopia